RPS6KA1: innate immunity interactions
Curated in InnateDB. Organism: Homo sapiens.

MAPK1 interacts with RPS6KA1 (physical association). anti tag coimmunoprecipitation, embryonic kidney cell line, PMID 12832467; affinity chromatography technology, PMID 12832467; affinity chromatography technology, PMID 16039586; affinity chromatography technology, PMID 23455922
MAPK3 interacts with RPS6KA1 (physical association). anti tag coimmunoprecipitation, embryonic kidney cell line, PMID 12832467; affinity chromatography technology, PMID 12832467
Phosphorylation of CARHSP1 by RPS6KA1 (phosphorylation reaction; RPS6KA1 as enzyme, CARHSP1 as enzyme target). in-gel kinase assay, PMID 15910284; protein kinase assay, PMID 15910284
Phosphorylation of CSDC2 by RPS6KA1 (phosphorylation reaction; RPS6KA1 as enzyme, CSDC2 as enzyme target). in-gel kinase assay, PMID 15910284; protein kinase assay, PMID 15910284